The ATP-binding Cassette (ABC) Superfamily (TC 3.A.1) (part 13 of 20)
============================================================

Transporter Classification Database family. Class 3: Primary Active Transporters; subclass 3.A: P-P-bond-hydrolysis-driven transporters. Superfamily: AAA-ATPase Superfamily. 1075 transport systems.

3.A.1.122.14  ABC transporter of unknown function, but aspects of its structure and mechanism of action are known (Yuan et al. 2001; Zoghbi and Altenberg 2013). Nucleotide-binding domain dimerization occurs as a result of binding to the natural nucleotide triphosphates, ATP, GTP, CTP and UTP, as well as the analog ATP-gamma-S. All the natural nucleotide triphosphates are hydrolyzed at similar rates, whereas ATP-gamma-S is not hydrolyzed. The non-hydrolyzable ATP analog AMP-PNP, frequently assumed to produce the nucleotide-bound conformation, failed to elicit nucleotide-binding domain dimerization (Fendley et al. 2016).
Example: ABC transporter of Methanocaldococcus jannaschii (Methanococcus jannaschii) Membrane protein, MJ0797 (M) (Q58207) ATPase, MJ0796 (C) (Q58206) [Archaea, Euryarchaeota]
Proteins: MJ0797 (Q58207) - Uncharacterized ABC transporter permease MJ0797 - Methanocaldococcus jannaschii (strain ATCC 43067 / DSM 2661 / JAL-1 / JCM 10045 / NBRC 100440) (Methanococcus jannaschii) - 4 TMS - Cell membrane / Multi-pass membrane protein; MJ0796 (Q58206) - Uncharacterized ABC transporter ATP-binding protein MJ0796 - Methanocaldococcus jannaschii (strain ATCC 43067 / DSM 2661 / JAL-1 / JCM 10045 / NBRC 100440) (Methanococcus jannaschii) - 1 TMS
Structures: 1F3O, 1L2T, 3TIF

3.A.1.122.15  Putative heavy metal ion exporter, YbbAB (Moussatova et al. 2008).
Example: YbbAB of E. coli YbbA (C; 228 aas) YbbB (M; 804 aas) [Bacteria, Proteobacteria]
Substrates: cation
Proteins: ybbP (P77504) - Uncharacterized ABC transporter permease YbbP - Escherichia coli (strain K12) - 10 TMS; ybbA (P0A9T8) - Uncharacterized ABC transporter ATP-binding protein YbbA - Escherichia coli (strain K12)

3.A.1.122.16  Putative macrolide-specific efflux system, MacAB
Example: MacAB of Bifidobacterium longum [Bacteria, Actinobacteria]
Substrates: macrolide
Proteins: D6ZUW7 - Uncharacterized protein - Bifidobacterium longum subsp. longum (strain JDM301) - 10 TMS; D6ZUW6 - Macrolide-specific efflux protein MacB - Bifidobacterium longum subsp. longum (strain JDM301)

3.A.1.122.17  LolC/E family lipoprotein releasing system, transmembrane protein of 639 aas and 4 TMSs
Example: LolC/E family lipoprotein releasing system, transmembrane protein of Candidatus Saccharibacteria bacterium [Bacteria, Candidatus Saccharibacteria]
Proteins: AKM80415 - AKM80415.1 LolC/E family lipoprotein releasing system, transmembrane protein - Candidatus Saccharibacteria bacterium GW2011_GWC2_44_17 - 4 TMS; AKM80416 - AKM80416.1 macrolide export ATP-binding/permease, putative ABC transport system ATP-binding protein - Candidatus Saccharibacteria bacterium GW2011_GWC2_44_17

3.A.1.122.18  MacAB-TolC MDR effllux porter. Exports macrolide antibiotics, virulence factors, peptides and cell envelope precursors. The 3-d crystal structure of MacB has been solved at 3.4 Å resolution (Okada et al. 2017). MacB forms a dimer in which each protomer contains a nucleotide-binding domain and four TMSs that protrude in the periplasm into a binding domain for interaction with the membrane fusion protein MacA. It has unique structural features (Okada et al. 2017).
Example: MacAB of Acinetobacter baumannii MacA, Q2FD52, 445 aas and 1 TMS MacB, N9J6M5, 664 aas and 4 TMSs [Bacteria, Proteobacteria]
Substrates: peptide, macrolide antibiotic, virulence factor
Proteins: Q2FD52 - Efflux transporter, RND family, MFP subunit - Acinetobacter baumannii - 1 TMS; N9J6M5 - Macrolide export ATP-binding/permease protein MacB - Acinetobacter baumannii NIPH 601 - 4 TMS - Cell inner membrane / Multi-pass membrane protein

3.A.1.122.19  ABC3-type efflux porter, YtrEF, encoded within an operon, ytrABCDEF, apparently encoding two ABC exporters, one, YtrBCD, with TC# 3.A.1.153.1, and the other, this one. The operon is induced in early stationary phase under the control of YtrA, a GntR-type HTH transcriptional regulator, probably a repressor (Yoshida et al. 2000). These authors suggest this operon may be involve in acetoin secretion and/or reutilization.
Example: YtrEF of Bacillus subtilis YtrE, C, 231 aas; O34392 YtrF, M, 436 aas; O35005 [Bacteria, Firmicutes]
Substrates: acetoin
Proteins: ytrE (O34392) - ABC transporter ATP-binding protein YtrE - Bacillus subtilis (strain 168); ytrF (O35005) - ABC transporter permease YtrF - Bacillus subtilis (strain 168) - 4 TMS - Cell membrane / Lipid-anchor

3.A.1.122.20  MacAB-MFP complex of 3 subunits involved in the resistance of antibiotics and antimicrobial peptides. Yang et al. 2018 reported the crystal structures of Spr0694-0695 (MacAB) at 3.3 Å and Spr0693 (MFP; TC# 8.A.1) at 3.0 Å resolution, revealing a MacAB-like efflux pump. The dimeric MacAB adopts a non-canonical fold, the transmembrane domain of which consists of a dimer with eight tightly packed TMSs (4 per subunit) with an extracellular domain between the first and second helices, whereas Spr0693 (the MFP) forms a nanotube channel docked onto the ABC transporter. Structural analyses, combined with ATPase activity and antimicrobial susceptibility assays, enabled the proposal of a putative substrate-entrance tunnel with lateral access controlled by a guard helix (Yang et al. 2018).
Example: MacAB-MFP of Streptococcus pneumoniae MacA, Spr0694, 233 aas (C) MacB, Spr0695, 419 aas (M) MFP, Spr0693, 399 aas, (MFP) [Bacteria, Firmicutes]
Substrates: antimicrobial agent
Proteins: Q8DQF7 - Uncharacterized protein - Streptococcus pneumoniae (strain ATCC BAA-255 / R6) - 4 TMS; Q8DQF8 - Uncharacterized protein - Streptococcus pneumoniae (strain ATCC BAA-255 / R6); Q8DQF9 - Uncharacterized protein - Streptococcus pneumoniae (strain ATCC BAA-255 / R6) - 1 TMS
Structures: 5XU1

3.A.1.122.21  ABC transport system with a type 3 ABC membrane protein (386 aas and 4 TMSs; B8GHI1) and an ABC ATPase (234 aas; B8GHI2). The encoding genes are adjacent to those encoding a putative transport system with TC# 9.B.29.2.7.
Example: ABC transporter of Methanocorpusculum labreanum [Archaea, Euryarchaeota]
Proteins: MPAL_RS06260 (B8GHI2) - ABC transporter related - Methanosphaerula palustris (strain ATCC BAA-1556 / DSM 19958 / E1-9c); MPAL_RS06255 (B8GHI1) - Uncharacterized protein - Methanosphaerula palustris (strain ATCC BAA-1556 / DSM 19958 / E1-9c)

3.A.1.122.22  Uncharacterized ABC exporter of two subunits, a 4 TMS membrane subunit of 177 aas, and an ATPase of 229 aas
Example: UP ABC exporter (M) 177 aas and 4 TMSs, KKK40843 (C) 229 aas and ) TMSs, KKK48044 [Archaea, Candidatus Lokiarchaeota]
Proteins: KKK40843 - KKK40843.1 FtsX-like permease family protein - Lokiarchaeum sp. GC14_75 - 4 TMS; KKK40844 - KKK40844.1 putative ABC transporter ATP-binding protein - Lokiarchaeum sp. GC14_75

3.A.1.122.23  Uncharacterized ABC exporter
Example: Uncharacterized ABC exporter of Candidatus Thorarchaeota (M) 173 aas and 4 TMSs, RDE13437 (C) 225 aas, RDE13438 [Archaea, Candidatus Thorarchaeota]
Proteins: RDE13437 - RDE13437.1 hypothetical protein C4K48_07985 - Candidatus Thorarchaeota archaeon - 4 TMS; RDE13438 - RDE13438.1 macrolide ABC transporter ATP-binding protein - Candidatus Thorarchaeota archaeon

3.A.1.122.24  Uncharacterized ABC exporter
Example: ABC exporter of Candidatus Odinarchaeota (M) 166 aas and 4 TMSs, OLS17116 (C) 232 aas, OLS17115 [Archaea, Candidatus Odinarchaeota]
Proteins: OLS17116 - OLS17116.1 hypothetical protein OdinLCB4_03200 - Candidatus Odinarchaeota archaeon LCB_4 - 4 TMS; OLS17115 - OLS17115.1 putative ABC transporter ATP-binding protein - Candidatus Odinarchaeota archaeon LCB_4

3.A.1.122.25  3-component ABC3-type transporter with two 4 TMS membrane proteins and one ATPase, all encoded within a single operon with the three genes next to each other.
Example: ABC exporter of Corallococcus coralloides [Bacteria, Proteobacteria]
Proteins: WP_014397198 - WP_014397198.1 ABC transporter permease - Corallococcus coralloides - 5 TMS; WP_014397197 - WP_014397197.1 ABC transporter permease - Corallococcus coralloides - 5 TMS; WP_014397196 - WP_014397196.1 ABC transporter ATP-binding protein - Corallococcus coralloides

3.A.1.122.26  Uncharacterized two comoponent ABC3-type efflux transporter of 805 aas and 8 TMSs in a 1 + 3 + 1 +3 TMS arrangement. The ATPase is a distinct protein of 250 aas.
Example: Uncharacterized ATP-energized exporter of Candidatus Heimdallarchaeota ABC3-type membrane protein of 805 aas and 8 TMSs (M) ATPase of 250 aas (C). [Archaea, Candidatus Heimdallarchaeota]
Proteins: OLS22654 - OLS22654.1 hypothetical protein HeimC3_29280 - Candidatus Heimdallarchaeota archaeon LC_3 - 8 TMS; OLS22653 - OLS22653.1 putative ABC transporter ATP-binding protein - Candidatus Heimdallarchaeota archaeon LC_3

3.A.1.122.27  Putative ABC3-type transporter with an ATPase and a possible auxiliary protein encoded by a gene sandwiched in between the membrane protein and the ATPase. Some homologues of the auxiliary protein are annotated as S-layer domain proteins. This system resembles 3.A.1.122.10 which also has such an auxiliary protein.
Example: ABC3-type transporter E6NBB1 (M), 413 aas with 4 TMSs in a 1 + 3 TMS arrangement E6NBB0 (C), 236 aas E6N374 (Putative auxiliary protein), 597 aas and 1 TMS at the C-terminus [Archaea, Thaumarchaeota]
Proteins: E6NBB0 - Uncharacterized protein - Candidatus Caldiarchaeum subterraneum - 1 TMS; E6N374 - ABC transport system ATP-binding protein - Candidatus Caldiarchaeum subterraneum; E6NBB1 - Uncharacterized protein - Candidatus Caldiarchaeum subterraneum - 4 TMS

3.A.1.122.28  ABC3 exporter including a membrane protein of 392 aas and 4 TMSs in a 1 + 3 TMS arrangement and a putative auxiliary transport protein of 944 aas and 1 C-terminal TMS. It is annotated as an S-layer domain protein. While these two recognized proteins are encoded by adjacent genes, an ATPase was not encoded nearby, and it has not been identified.
Example: Putative incomplete ABC3 exporter of Ignicoccus hospitalis [Archaea, Crenarchaeota]
Proteins: A8A9R1 - S-layer domain-like protein - Ignicoccus hospitalis (strain KIN4/I / DSM 18386 / JCM 14125) - 1 TMS; A8A9R0 - Uncharacterized protein - Ignicoccus hospitalis (strain KIN4/I / DSM 18386 / JCM 14125) - 4 TMS

3.A.1.122.29  ABC3-type exporter with 3 components, the permease of 457 aas with 4 TMSs, an ATPase of 236 aas, and a putative auxiliary protein of 805 aas and 2 TMSs, N-and C-terminal. The permease subunit is annotated as an ABC-type lipoprotein release transport system, and the auxiliary protein is a COG1361 protein.
Example: ABC3 porter of Anaerobacterium chartisolvens [Bacteria, Firmicutes]
Proteins: RCX16584 - RCX16584.1 ABC-type lipoprotein release transport system permease subunit - Anaerobacterium chartisolvens - 4 TMS; RCX16583 - RCX16583.1 hypothetical protein DFR58_11079 - Anaerobacterium chartisolvens - 1 TMS; RCX16582 - RCX16582.1 putative ABC transport system ATP-binding protein - Anaerobacterium chartisolvens

3.A.1.122.30  ABC3 exporter with three constituents, the 4 TMS membrane protein of 529 aas, the ATPase of 251 aas, and an auxiliary protein of 431 aas and 2 TMSs, N-terminal and C-terminal.
Example: ABC3 exporter of Bifidobacterium longum subsp. infantis [Bacteria, Actinobacteria]
Proteins: E8MS96 - Uncharacterized protein - Bifidobacterium longum subsp. infantis (strain 157F) - 4 TMS; E8MS95 - Uncharacterized protein - Bifidobacterium longum subsp. infantis (strain 157F); E8MS94 - ABC transporter ATP-binding component - Bifidobacterium longum subsp. infantis (strain 157F)

3.A.1.122.31  Uncharacterized ABC porter with a single membrane protein of 224 aas and 4 TMSs, plus two ATPases, of 237 and 243 aas, respectively.
Example: ABC porter of Candidatus Heimdallarchaeota archaeon LC_3 (marine sediment metagenome) Porter, M, OLS20810 ATPase, C, OLS20809 ATPase, C, OLS20808 [Archaea, Candidatus Heimdallarchaeota]
Proteins: OLS20810 - OLS20810.1 hypothetical protein HeimC3_38730 - Candidatus Heimdallarchaeota archaeon LC_3 - 4 TMS; OLS20809 - OLS20809.1 putative ABC transporter ATP-binding protein - Candidatus Heimdallarchaeota archaeon LC_3; OLS20808 - OLS20808.1 putative ABC transporter ATP-binding protein - Candidatus Heimdallarchaeota archaeon LC_3 - 2 TMS

3.A.1.122.32  Putative 3-component ABC exporter with two uncharacterized homologous membrane proteins of 930 aas and 1090 aas, both with 10 TMSs in a 1 + (3 +2 +1) +3 TMS arrangement, plus an ATPase.
Example: Uncharacterized ABC exporter of Cellulomonas flavigena [Bacteria, Actinobacteria]
Proteins: D5UKP2 - Uncharacterized protein - Cellulomonas flavigena (strain ATCC 482 / DSM 20109 / NCIB 8073 / NRS 134) - 11 TMS; D5UKP3 - Uncharacterized protein - Cellulomonas flavigena (strain ATCC 482 / DSM 20109 / NCIB 8073 / NRS 134) - 3 TMS; D5UKP4 - ABC transporter related protein - Cellulomonas flavigena (strain ATCC 482 / DSM 20109 / NCIB 8073 / NRS 134)

3.A.1.122.33  Putative 3 component ABC transporter with two membrane proteins of 907 and 1113 aas plus an ATPase of 319 aas. Both membrane proteins have 10 TMSs in a 1 + (3 + 2 + 1) + 3 TMS arrangement.
Example: ABC exporter of Streptomyces coelicolor [Bacteria, Actinobacteria]
Proteins: Q9L247 - Putative ABC transporter ATP-binding protein - Streptomyces coelicolor (strain ATCC BAA-471 / A3(2) / M145); Q9L248 - Putative membrane protein - Streptomyces coelicolor (strain ATCC BAA-471 / A3(2) / M145) - 7 TMS; Q9L249 - Putative membrane protein - Streptomyces coelicolor (strain ATCC BAA-471 / A3(2) / M145) - 3 TMS

3.A.1.122.34  Uncharacterized putative ABC exporter of 4 components, all encoded by adjacent genes: one membrane protein, two ATPases and one membrane fusion protein (MFP).
Example: ABC exporter of Paenibacillus mucilaginosus [Bacteria, Firmicutes]
Proteins: H6NK46 - ABC transporter - Paenibacillus mucilaginosus 3016; H6NK47 - FtsX domain-containing protein - Paenibacillus mucilaginosus 3016 - 10 TMS; H6NK48 - RND family efflux transporter MFP subunit - Paenibacillus mucilaginosus 3016; H6NK49 - ABC transporter - Paenibacillus mucilaginosus 3016

3.A.1.122.35  The MacAB drug exporter. MacB is an ABC transporter that collaborates with the MacA adaptor protein (a membrane fusion protein, MFP) and the TolC exit duct to drive efflux of antibiotics and enterotoxin STII out of the bacterial cell. Crow et al. 2017 presented the structure of ATP-bound MacB and reveal precise molecular details of its mechanism. The MacB transmembrane domain lacks a central cavity through which substrates could be passed, but instead conveys conformational changes from one side of the membrane to the other, a process termed mechanotransmission. Comparison of ATP-bound and nucleotide-free states revealed how reversible dimerization of the nucleotide binding domains drives opening and closing of the MacB periplasmic domains via concerted movements of the second transmembrane segment and the major coupling helix. They proposed that the assembled tripartite pump acts as a molecular bellows to propel substrates through the TolC exit duct, driven by MacB mechanotransmission. Homologs of MacB that do not form tripartite pumps, but share structural features underpinning mechanotransmission, include the LolCDE lipoprotein trafficking complex and FtsEX cell division signaling protein. The MacB architecture serves as a blueprint for understanding the structure and mechanism of an entire ABC transporter superfamily and the many diverse functions it supports (Crow et al. 2017). The crystal structure of MacA has been solved (Yum et al. 2009).
Example: MacAB of Aggregatibacter actinomycetemcomitans (Actinobacillus actinomycetemcomitans) [Bacteria, Proteobacteria]
Substrates: antimicrobial agent
Proteins: macB (Q2EHL8) - Macrolide export ATP-binding/permease protein MacB - Aggregatibacter actinomycetemcomitans (Actinobacillus actinomycetemcomitans) (Haemophilus actinomycetemcomitans) - 5 TMS; Q2EHL9 - Putative MacA - Aggregatibacter actinomycetemcomitans (Actinobacillus actinomycetemcomitans) - 1 TMS
Structures: 3FTJ, 5LIL, 5LJ6, 5LJ7, 4DK0, 4DK1

3.A.1.122.36  ABC-type antimicrobial peptide transport system with two components, one having a domain structure of C-M and 653 aas with 4 TMSs, and the other being a membrane fusion protein (see TC# 8.A.1) (Cho and Kang 2012). A mutant showed significant reduction in secretion of syringomycin (74%) and syringopeptin (71%), as compared to the parental strain (Cho and Kang 2012). The PseEF efflux system has a role in secretion of syringomycin and syringopeptin, and is required for full virulence in P. syringae pv. syringae.
Example: 3.A.1.123: The Peptide-4 Exporter (Pep4E) Family [Bacteria, Proteobacterium, PseEF of Pseudomonas syringae]
Protein: AKF46139 - AKF46139.1 ABC-type antimicrobial peptide transport system, ATPase component - Pseudomonas syringae pv. syringae B301D - 4 TMS

3.A.1.122.37  ABC transporter permease of 831 aas and 8 TMSs in a 1 + 3 + 1 + 3 TMS arrangement.
Example: Bacteria Gemmatimonadota ABC permease of Gemmatimonadota bacterium (marine sediment metagenome) 3.A.1.123: The Peptide-4 Exporter (Pep4E) Family
Protein: MCH7563386.1 - MAG: ABC transporter permease - Gemmatimonadota bacterium - 8 TMS

Subfamily 3.A.1.123: The Peptide-4 Exporter (Pep4E) Family

3.A.1.123.1  Pep5 lantibiotic exporter, PepTGram-positive bacteriaPepT (M-C) of Staphylococcus epidermidis
Substrates: lantibiotic
Protein: Q54121 - PepT - Staphylococcus epidermidis - 5 TMS - Membrane / Multi-pass membrane protein
PMIDs: 7556197
Pfam: PF00664, PF00005

3.A.1.123.2  Aureocin A70 multipeptide bacteriocin (AurA, AurB, AurC, AurD) exporter, AurTGram-positive bacteriaAurT (M-C) of Staphylococcus aureus
Substrates: bacteriocin
Protein: Q93GF4 - AurT - Staphylococcus aureus - 7 TMS - Membrane / Multi-pass membrane protein
PMIDs: 11531330, 19557350
Pfam: PF00664, PF00005

3.A.1.123.3  The one component lantibiotic exporter, GdmT (Sibbald et al., 2006) Gram-positive bacteriumGdmT (M-C) of Staphylococcus gallinarum (A3QNP2)
Substrates: lantibiotic
Protein: A3QNP2 - GdmT - Staphylococcus gallinarum - 5 TMS - Cytoplasm
PMIDs: 17194841
Pfam: PF00664, PF00005

Subfamily 3.A.1.124: The 3-component Peptide-5 Exporter (Pep5E) Family

3.A.1.124.1  The 3-component nisin immunity exporter, NisFEG. Contains an essential E-loop (Okuda et al., 2010).
Example: NisFEG of Lactococcus lactis NisF (C) NisE (M) NisG (M) [Gram-positive bacteria]
Substrates: alphaprodine
Proteins: Q48597 - NisF - Lactococcus lactis - Membrane / Multi-pass membrane protein; Q48598 - NisE - Lactococcus lactis - 6 TMS - Membrane / Multi-pass membrane protein; Q48599 - NisG - Lactococcus lactis - 6 TMS - Membrane / Multi-pass membrane protein
PMIDs: 7793910
Pfam: PF00005

3.A.1.124.2  The 3-component subtilin immunity exporter, SpaEFGGram-positive bacteriaSpaEFG of Bacillus subtilis SpaE (M) SpaF (C) SpaG (M)
Substrates: Mycosubtilin
Proteins: O52853 - SpaE - Bacillus subtilis - 6 TMS - Membrane / Multi-pass membrane protein; Q45404 - SpaF - Bacillus subtilis; Q45405 - SpaG - Bacillus subtilis - 5 TMS - Membrane / Multi-pass membrane protein
PMIDs: 8439156
Pfam: PF00005

3.A.1.124.3  The lantibiotic Nukacin ISK-1 (TC# 1.C.21.1.5)/NukH (BAD01013; 92aas) exporter, NukEFG (Okuda et al., 2008)Gram-positive bacteriaNukEFG of Staphylococcus warneri NukE (M) (Q75V14) NukF (C) (Q75V15) NukG (M) (Q75V13)
Proteins: Q75V13 - NukG - Staphylococcus warneri - 6 TMS; Q75V14 - NukE - Staphylococcus warneri - 6 TMS; Q75V15 - NukF - Staphylococcus warneri
PMIDs: 15737403
Pfam: PF00005

3.A.1.124.4  The macedocin exporter, McdEFG (Papadelli et al., 2007) Gram-positive bacteriaMcdEFG of Streptococcus macedonicus McdE (M; 254 aas) (A6MER6) McdG (M; 245 aas) (A6MER7) McdF (C; 304 aas) (A6MER5)
Proteins: A6MER5 - McdF - Streptococcus macedonicus - Membrane / Multi-pass membrane protein; A6MER6 - McdE - Streptococcus macedonicus - 6 TMS - Membrane / Multi-pass membrane protein; A6MER7 - McdG - Streptococcus macedonicus - 6 TMS - Membrane / Multi-pass membrane protein
PMIDs: 17581139
Pfam: PF00005

3.A.1.124.5  The salivaricin exporter, SboEFG (Hyink et al., 2007)Gram-positive bacteriaSboEFG of Streptococcus salivarius SboE (M; 249 aas) (Q09IH9) SboF (C; 303 aas) (Q09II0) SboG (M; 242 aas) (Q09IH8)
Proteins: Q09IH8 - SboG - Streptococcus salivarius - 6 TMS - Secreted; Q09IH9 - SboE - Streptococcus salivarius - 6 TMS - Secreted; Q09II0 - SboF - Streptococcus salivarius - Secreted
PMIDs: 17194838
Pfam: PF00005

3.A.1.124.6  CprABC antimicrobial peptide resistance ABC exporter. Exports both mammalian and bacterial toxic peptides (McBride and Sonenshein 2011).
Example: 3.A.1.125: The Lipoprotein Translocase (LPT) Family [Bacteria, Firmicutes, CprABC of Clostridium difficile CprA (C, 235 aas) CprB (M, 238 aas, 6 TMSs) CprC (M, 252 aas, 6 TMSs)]
Substrates: peptide
Proteins: Q18BL2 - ABC-type transport system,lantibiotic/multidrug-family ATP-binding protein - Peptoclostridium difficile (strain 630) - 1 TMS; Q18BL7 - ABC-type transport system,lantibiotic/multidrug-family permease - Peptoclostridium difficile (strain 630) - 6 TMS; Q18BL6 - ABC-type transport system,lantibiotic/multidrug-family permease - Peptoclostridium difficile (strain 630) - 6 TMS

Subfamily 3.A.1.125: The Lipoprotein Translocase (LPT) Family

3.A.1.125.1  Lipoprotein translocation system (translocates lipoproteins from the inner membrane to periplasmic chaperone, LolA, which transfers the lipoproteins to an outer membrane receptor, LolB, which anchors the lipoprotein to the outer membrane of the Gram-negative bacterial cell envelope) (see 1.B.46; Narita et al., 2003; Ito et al., 2006; Watanabe et al., 2007). The structure of ligand-bound LolCDE has been solved (Ito et al., 2006). LolC and LolE each have 4 TMSs (1+3). Unlike most ATP binding cassette transporters mediating the transmembrane flux of substrates, the LolCDE complex catalyzes the extrusion of lipoproteins anchored to the outer leaflet of the inner membrane. The LolCDE complex is unusual in that it can be purified as a liganded form, which is an intermediate of the lipoprotein release reaction (Taniguchi and Tokuda, 2008). LolCDE has been reconstituted from separated subunits (Kanamaru et al., 2007).Gram-negative bacteriaLolCDE of E. coli LolC (M) LolD (C) LolE (M)
Substrates: lipoprotein
Proteins: lolC (P0ADC3) - Lipoprotein-releasing system transmembrane protein LolC - Escherichia coli (strain K12) - 4 TMS - Cell inner membrane / Multi-pass membrane protein; lolD (P75957) - Lipoprotein-releasing system ATP-binding protein LolD - Escherichia coli (strain K12) - 1 TMS - Cell inner membrane / Peripheral membrane protein; lolE (P75958) - Lipoprotein-releasing system transmembrane protein LolE - Escherichia coli (strain K12) - 4 TMS - Cell inner membrane / Multi-pass membrane protein
Structures: 5NAA, 6F3Z, 6F49
PMIDs: 8905232, 9278503, 16738553, 10783239, 11844772
Pfam: PF02687, PF00005

3.A.1.125.2  Putative lipoprotein LolCDE homologue LolCE (10TMSs:1+6+3)/LolDBacteriaLolCE/LolD of Mycobacterium tuberculosis LolCE (M) (Q7D911) LolD (C) (O53899)
Proteins: MT1014 (O53899) - Uncharacterized ABC transporter ATP-binding protein MT1014 - Mycobacterium tuberculosis (strain CDC 1551 / Oshkosh) - 1 TMS - Secreted; Q7D911 - LolCE - Mycobacterium tuberculosis - 10 TMS - Secreted
PMIDs: 12218036, 9634230, 16586367
Pfam: PF02687, PF00005

3.A.1.125.3  Duf214 protein (843aas; 10TMSs:1+6+3)BacteriaDuf214 protein/ ABC protein of Frankia sp. CcI3: Duf214 protein (M) - Q2J9P4 [LolD/FtsE/SalX]-type ABC protein (C) - Q2J9P5
Proteins: Q2J9P4 - Duf214 - Frankia sp. (strain CcI3) - 10 TMS; Q2J9P5 - ABC type - Frankia sp. (strain CcI3) - Membrane / Multi-pass membrane protein
PMIDs: 17151343
Pfam: PF02687, PF00005

3.A.1.125.4  Uncharacterized protein of 371 aas and 6 TMSs
Example: Archaea Euryarchaeota UP of Halorubrum kocurii

3.A.1.125.5  Uncharacterized ABC transporter with two consituents, a 4 TMS (in a 1 + 3 TMS arrangement) membrane (M) protein and an ATPase (C).
Example: Uncharacterized ABC transporter of Opitutus terrae M: B1ZMT9 C: B1ZMU0 [Bacteria, Chlamydiae/Verrucomicrobia group]
Proteins: B1ZMT9 - Uncharacterized protein - Opitutus terrae (strain DSM 11246 / PB90-1) - 4 TMS; B1ZMU0 - ABC transporter related - Opitutus terrae (strain DSM 11246 / PB90-1)

3.A.1.125.6  Putative ABC transporter, LolCDE, with three components, similar to (but substantially different from) LolC, LolD and LolE of E. coli. The three genes encoding these proteins are adjectent to each other on the bacteria chromosome, but there is no direct experimental evidence that they function together as lipoprotein exporters.
Example: 3.A.1.126: The [Archaea, Candidatus Heimdallarchaeota, LolCDE of Candidatus Heimdallarchaeota archaeon LC_3 LolC, 690 aas and 4 TMSs in a 1 + 3 TMS arrangement (MC) LolD, 236 aas with 2 or 3 TMSs followed by a hydrophilic C-terminal domain (MC) LolE, 1106 aas and 12 TMSs in a 1 + 3 + 4 +1 + 3 TMS arrangement (MM)]
Proteins: OLS26559.1 - putative ABC transporter ATP-binding protein - Candidatus Heimdallarchaeota archaeon LC_3 - 3 TMS; OLS26560 - OLS26560.1 Lipoprotein-releasing system ATP-binding protein LolD - Candidatus Heimdallarchaeota archaeon LC_3 - 2 TMS; OLS26561 - OLS26561.1 hypothetical protein HeimC3_08800 - Candidatus Heimdallarchaeota archaeon LC_3 - 12 TMS

3.A.1.125.7  ABC-type transport system, possibly involved in lipoprotein release. There are two and possibly three protein constituents. First, there is a permease component of 1004 aas with 13 TMSs in a 2 (N-terminal) + 3 +4 + 1 + 3 TMS arrangement (I2F7A7)). This protein is unusual because it has 2 N-terminal TMSs rather than the usual 1, and between the two 1 + 3 TMS repeat units, there are 4 TMSs rather than the more usual 0 or 2 TMSs. Second, there is an ABC-type ATPase (I2F7A6) and third, there is a possible auxiliary subunit of 183 aas and 4 TMSs in a 2 + 2 TMS arrangement that appears to be two repeated 2 TMS sequences, one near the N-terminus and one near the C-terminus; I2F7A5). Adjacent to these genes is one annotated as a "PRC barrel protein" (with a single N-terminal TMS and is a conserved, ubiquitous, chromo domain, shared by photosynthetic reaction center subunits and proteins of RNA metabolism (Anantharaman and Aravind 2002); I2F7A4) of unknown function, and adjacent to that gene are two genes encoding putative chromate resistance efflux (transport) protein, ChrA (I2F7A3 and I2F7A1; see TC family 2.A.51).
Example: Bacteria Thermotogota ABC type 3 transporter of Mesotoga prima MesG1 Ag.4.2
Substrates: lipoprotein
Proteins: I2F7P7 - Uncharacterized protein - Mesotoga prima MesG1.Ag.4.2; I2F7A6 - ABC-type antimicrobial peptide transport system, ATPase component - Mesotoga prima MesG1.Ag.4.2; I2F7A5 - Uncharacterized protein - Mesotoga prima MesG1.Ag.4.2 - 4 TMS

3.A.1.125.8  FtsX-type ABC transporter of 902 aas and 10 TMSs in a 1 + 3 + 2 + 1 + 3 TMS arrangement.
Example: Bacteria Bacillota ABC transporter of Vescimonas coprocola
Protein: WP_213541336.1 - FtsX-like permease family protein - Vescimonas coprocola - 8 TMS

3.A.1.125.9  ABC transporter of 1253 aas and 9 TMSs in a 1 + 3 +2 + 2 + 1 TMS arrangement.
Example: Bacteria Bacillota ABC transporter of Exiguobacterium undae 3.A.1.126: The β-Exotoxin I Exporter (βETE) Family
Protein: WP_026832981.1 - ABC transporter permease - Exiguobacterium undae - 9 TMS

Subfamily 3.A.1.126: The β-Exotoxin I Exporter (βETE) Family

3.A.1.126.1  Exporter of β-exotoxin I, BerABBacteriaβ-exotoxin exporter, BerAB, of Bacillus thuringiensis BerA (C) BerB (M)
Substrates: toxin
Proteins: Q8RME0 - BerB - Bacillus thuringiensis serovar thuringiensis - 6 TMS - Cell membrane / Multi-pass membrane protein; Q8RME1 - BerA - Bacillus thuringiensis serovar thuringiensis - Cell membrane / Multi-pass membrane protein
PMIDs: 12374817, 15126472
Pfam: PF00005, PF01061

3.A.1.126.2  Putative ABC transporter with a 6 TMS membrane protein and an ATPase of the ABC-type encoded by the adjacent gene.
Example: Putative ABC transporter of Arthrobacter (Paenarthrobacter) aurescens (A1R938) [Bacteria, Actinobacteria]
Proteins: A1R938 - Putative ABC transporter, permease protein - Arthrobacter aurescens (strain TC1) - 6 TMS; A1R937 - Putative ABC transporter, ATP binding protein - Paenarthrobacter aurescens (strain TC1)
PMIDs: 17194220

3.A.1.126.3  Putative exporter of polyketide antibiotic-like protein (~12 TMSs) with an ABC ATPase encoded by the adjacent gene.
Example: Putative exporter of Amycolicicoccus (Hoyosella) subflavus (F6EHL8) [Bacteria, Actinobacteria]
Proteins: F6EHL8 - Putative exporter of polyketide antibiotics-like protein - Amycolicicoccus subflavus (strain DSM 45089 / DQS3-9A1) - 12 TMS; F6EHL9 - Putative ABC transporter ATP-binding subunit - Hoyosella subflava (strain DSM 45089 / JCM 17490 / NBRC 109087 / DQS3-9A1)
PMIDs: 21725023

3.A.1.126.4  6TMS putative ABC transporter protein with an ABC-type ATPase encoded by the adjacent gene. This memebrane protein also maps adjacent to protein fragments that show similarity to ABC transport proteins as well as a protease (9.B.218.1.4; D4TYE3).
Example: Putative ABC transporter system of Actinomyces odontolyticus (D4TYE0) [Bacteria, Actinobacteria]
Proteins: D4TYE0 - Putative ABC transporter membrane-spanning protein - Actinomyces odontolyticus F0309 - 6 TMS; D4TYD9 - ABC transporter, ATP-binding protein - Actinomyces odontolyticus F0309

3.A.1.126.5  Polyether inonophore exporter, NarAB: NarA, ATPase (C) of 293 aas and NarB, membrane protein (M) of 537 aas and 12 TMSs. The polyether ionophores, narasin, salinomycin, and maduramicin, but not monensin, are actively exported (A-O Naemi et al., NarAB Is an ABC-type Transporter That Confers Resistance to the Polyether Ionophores Narasin, Salinomycin, and Maduramicin, but Not Monensin, 2020 Front Microbiol.).
Example: 3.A.1.127: The AmfS Peptide Exporter (AmfS-E) Family [Bacteria, Firmicutes, NarAB of Enterococcus faecium]
Proteins: QhA94809.1; QHA94808.1 - NarA - Enterococcus faecium - 1 TMS

3.A.1.126.6  Cereulide (cyclic depsipeptide) K+ ionophore exporter, CerCD. CerC is 291 aas without TMSs, while CerD is 268 aas with 5 or 6 TMSs (Yuan et al. 2024).
Example: Bacteria Bacillota CerCD of the Bacillus cereus group 3.A.1.127: The AmfS Peptide Exporter (AmfS-E) Family
Proteins: WP_001008264.1 - MULTISPECIES: cereulide export ABC transporter permease subunit CesD - Bacillus - 6 TMS; WP_163147505.1 - MULTISPECIES: cereulide export ABC transporter permease ATP-binding protein CesC - Bacillus cereus group

Subfamily 3.A.1.127: The AmfS Peptide Exporter (AmfS-E) Family

3.A.1.127.1  Exporter of AmfS extracellular peptidic morphogen (Chater and Horinouchi, 2003; Ueda et al., 2002)BacteriaAmfS exporter, AmfAB of Streptomyces griseus AmfA (MC) (BAA33537) AmfB (MC) (BBA33538)
Substrates: peptide
Proteins: Q07638 - AmfA - Streptomyces griseus - 4 TMS - Secreted; Q07639 - AmfB - Streptomyces griseus - 6 TMS - Membrane / Multi-pass membrane protein
PMIDs: 8458843, 9748440
Pfam: PF00005, PF00664

Subfamily 3.A.1.128: The SkfA Peptide Exporter (SkfA-E) Family

3.A.1.128.1  Exporter of SkfA processed peptide (spO31422), SkfEF (González-Pastor et al., 2003)
Example: SkfEF (YbdAB) of Bacillus subtilis SkfE (C) O31427 SkfF (M-M) O31438 [Bacteria]
Substrates: peptide
Proteins: skfE (O31427) - SkfA peptide export ATP-binding protein SkfE - Bacillus subtilis (strain 168) - Cell membrane / Peripheral membrane protein; skfF (O31428) - Putative bacteriocin-SkfA transport system permease protein SkfF - Bacillus subtilis (strain 168) - 13 TMS
PMIDs: 9384377, 12817086, 17720793, 19383706
Pfam: PF00005

3.A.1.128.2  Putative ABC exporter, Teth 514-0346 & 0347
Example: Teth 514-0346 & 0347 of Thermoanaerobacter sp. x514: Teth514-0346 (C) (B0K2P2) Teth514-0347 (M-M) (B0K2P3) [Bacteria]
Proteins: B0K2P2 - Teth514-0346 - Thermoanaerobacter sp. (strain X514) - Cell membrane / Multi-pass membrane protein; B0K2P3 - Teth514-0347 - Thermoanaerobacter sp. (strain X514) - 12 TMS - Cell membrane / Multi-pass membrane protein
Pfam: PF00005

3.A.1.128.3  Putative ABC exporter, CLK2533/CLK2534
Example: CLK2533/CLK2534 of Clostridium botulinum CLK2533 (M-M) (B1L0U0) CLK2534 (C) (B1L0U1) [Bacteria]
Proteins: B1L0U0 - CLK2533 - Clostridium botulinum A3 str. Loch Maree - 12 TMS - Cell membrane / Multi-pass membrane protein; B1L0U1 - CLK2534 - Clostridium botulinum A3 str. Loch Maree - Cell membrane / Multi-pass membrane protein
PMIDs: 18060065
Pfam: PF00005

3.A.1.128.4  Putative ABC exporter Tiet1371/1372
Example: Tiet1371/72 of Thermotoga lettingae Tiet1371 (M-M) (A8F6Z4) Tiet1372 (C) (A8F6Z5) [Bacteria]
Proteins: A8F6Z4 - Tiet1371 - Thermotoga lettingae (strain ATCC BAA-301 / DSM 14385 / TMO) - 12 TMS; A8F6Z5 - Tiet1372 - Thermotoga lettingae (strain ATCC BAA-301 / DSM 14385 / TMO) - Cell membrane / Multi-pass membrane protein
Pfam: PF00005

3.A.1.128.5  Putative ABC transporter. The genes encoding this system map adjacent to a beta-lactamase (A9BGZ6) gene and one encoding a C4 anaerobic dicarboxylate carrier (A9BGZ7).
Example: Putative ABC transporter of Petrotoga mobilis [Bacteria, Thermotogae]
Proteins: A9BGZ5 - Uncharacterized protein - Petrotoga mobilis (strain DSM 10674 / SJ95) - 12 TMS; A9BGZ4 - ABC transporter related - Petrotoga mobilis (strain DSM 10674 / SJ95)

3.A.1.128.6  Putative ABC exporter
Example: ABC exporter of Pyrococcus horikoshii Membrane protein (M) (O58947) ATPase (C) O58948) [Archaea, Euryarchaeota]
Proteins: PH_RS05785 (O58952) - Putative uncharacterized protein PH1231 - Pyrococcus horikoshii (strain ATCC 700860 / DSM 12428 / JCM 9974 / NBRC 100139 / OT-3) - 12 TMS; PH_RS05780 (O58953) - 253aa long hypothetical ATP-binding transport protein - Pyrococcus horikoshii (strain ATCC 700860 / DSM 12428 / JCM 9974 / NBRC 100139 / OT-3)

3.A.1.128.7  Uncharacterized ABC permease, TA0065/TA0066
Example: UP of Thermoplasma acidophilum TA0065 (M-M; permease; 515 aas, 12 TMSs) TA0066 (C; ATPase) [Archaea, Euryarchaeota]
Proteins: Q9HM06 - Conserved hypothetical membrane protein - Thermoplasma acidophilum (strain ATCC 25905 / DSM 1728 / JCM 9062 / NBRC 15155 / AMRC-C165) - 12 TMS; Q9HM05 - Gliding motility protein (GldA) related protein - Thermoplasma acidophilum (strain ATCC 25905 / DSM 1728 / JCM 9062 / NBRC 15155 / AMRC-C165)

3.A.1.128.8  ABC transporter encoded by two adjacent genes, a membrane protein and an ABC ATPase.
Example: ABC transporter (M) KXH73395 (C) KXH73394 [Archaea, Candidatus Thorarchaeota]
Proteins: KXH73395 - KXH73395.1 hypothetical protein AM325_07700 - Candidatus Thorarchaeota archaeon SMTZ1-45 - 14 TMS; KXH73394 - KXH73394.1 hypothetical protein AM325_07695 - Candidatus Thorarchaeota archaeon SMTZ1-45 - 1 TMS

3.A.1.128.9  Three component ABC transport system of unknown function.
Example: ABC porter of Paenibacillus larvae subsp. pulvifaciens [Bacteria, Firmicutes]
Proteins: AQT84711 - AQT84711.1 sporulation killing factor system integral membrane protein - Paenibacillus larvae subsp. pulvifaciens - 6 TMS; AQT84710 - AQT84710.1 sporulation killing factor system integral membrane protein - Paenibacillus larvae subsp. pulvifaciens - 7 TMS; AQT84709 - AQT84709.1 multidrug ABC transporter ATP-binding protein - Paenibacillus larvae subsp. pulvifaciens

3.A.1.128.10  Apparent two component ABC transporter, probably an exporter of the sporulation killing factor, SkfB. The membrane component has 12 TMSs, and therefore is probably either due to an intragenic duplication of the usual 6 TMS domain protein or a fusion of two such proteins that are more usual for this subfamily of ABC exporters. This system acts in conjunction with a CAAX protease (EMI14127; TC# 9.B.2.13.1) that presumably processes SkfB to the mature form. The two genes of this ABC system are preceded by a gene coding for a 174 aa proteins possibly involved in SkfB synthesis and/or export.
Example: ABC SkfB exporter of Bacillus stratosphericus [Bacteria, Firmicutes]
Substrates: protein
Proteins: EMI14125 - EMI14125.1 abc transporter permease - Bacillus stratosphericus LAMA 585 - 14 TMS; EMI14126 - EMI14126.1 abc transporter related protein - Bacillus stratosphericus LAMA 585

3.A.1.128.11  ABC exporter, possibly for the sporulation killer factor SkfB.
Example: 3.A.1.129: The CydDC Cysteine Exporter (CydDC-E) Family [Bacteria, Firmicutes, ABC exporter of Parageobacillus thermoglucosidasius]
Proteins: RDE35055.1 - hypothetical protein DV713_05325 - Parageobacillus thermoglucosidasius - 7 TMS; RDE35054 - RDE35054.1 ABC transporter ATP-binding protein - Parageobacillus thermoglucosidasius

Subfamily 3.A.1.129: The CydDC Cysteine Exporter (CydDC-E) Family

3.A.1.129.1  Cysteine/Glutathione exporter, CydDC; CydC is also called MdrH (periplasmic cysteine is required for cytochrome bd assembly) (Cruz-Ramos et al., 2004)
Example: CydDC of E. coli CydD (M-C) (P29018) CydC (M-C) (P23886) [Bacteria]
Substrates: glutathione, cysteine
PMIDs: 8331068, 8276245, 8905232, 9278503, 16738553, 7934832, 1909328, 15919996, 8380150, 1310500

Subfamily 3.A.1.130: The Multidrug/Hemolysin Exporter (MHE) Family

3.A.1.130.1  The multidrug/hemolysin exporter, CylA/B (note: CylK (AAF01071) may influence its activity)(Gottschalk et al., 2006)BacteriaCylA/B of Streptococcus agalactiae CylA (C) (Q9X432) CylB (M) (Q9X433)
Substrates: drug
Proteins: Q9X432 - ABC transporter homolog CylA - Streptococcus agalactiae; Q9X433 - ABC transporter homolog CylB - Streptococcus agalactiae - 6 TMS - Endoplasmic reticulum membrane / Multi-pass membrane protein
PMIDs: 10322024, 10913694
Pfam: PF00005, PF01061